st8sia6 (ZFIN:ZDB-GENE-060322-9)
GO-CAM causal activity model. Organism: Danio rerio.

Annotated activities:
- st8sia6 has alpha-N-acetylneuraminate alpha-2,8-sialyltransferase activity [sequence similarity: PMID 15843597]
- st8sia6 acts causally upstream of or within olfactory placode morphogenesis [mutant phenotype: PMID 24427155]
- st8sia6 acts causally upstream of or within olfactory nerve formation [mutant phenotype: PMID 24427155]